Reaction catalysed:
- dATP + depurinated DNA = deoxyribose triphosphate + DNA
- dGTP + depurinated DNA = deoxyribose triphosphate + DNA

This is EC 2.6.99.1, dATP(dGTP)--DNA purinetransferase.
Class: Transferases (EC 2.-.-.-) > Transferring nitrogenous groups (EC 2.6.-.-) > Transferring other nitrogenous groups (EC 2.6.99.-)
Comments:
- The purine residue is transferred on to the apurinic site forming a normal glycosylic bond.
- dATP reacts at sites of the double-stranded depurinated DNA that lack adenine, and dGTP at sites that lack guanine.
